Transcriptome Analysis of Skin Photoaging in Chinese Females Reveals the Involvement of Skin Homeostasis and Metabolic Changes
Transcriptome Analysis of Skin Photoaging in Chinese Females Reveals the Involvement of Skin Homeostasis and Metabolic Changes. Wei Yan, et al. PLoS One. 2013;8(4):e61946. PMC3634825, F2

Protein symbols were replaced by gene symbols to reflect gene-based data. For better legibility, gene symbols were not italicized. See the online information http://www.genome.jp/kegg/document/help_pathway.html for detailed KEGG pathway map notation.

Possible Homo sapiens genes, matched automatically to the figure's text: CHRD, NOG, BMP2, AMH, ID2, IDS, AMHR2, ID4, BMPR2, MAPK1, RBX1, CUL1, THBS1, TNF, SKP1, SMURF1, SMAD2, RBL1, SMURF2, TGFB1, TGFB2, TGFBR1, THBS3, E2F4, SMAD3, MYC, DCN, DAXX, EP300, ROCK1, RHOA, PPP2CA, PPP2CB, LEFTY1, LEFTY2, INHBA, INHBC, ACVR2B, FST, INHBE, SMAD7, NODAL
Possible Mus musculus genes, matched automatically to the figure's text: Chrd, Nog, Bmp2, Amh, Bmp4, Id2, Ids, Bmp8b, Amhr2, Id4, Bmp6, Mapk1, ras, Rbx1, Cul1, Thbs1, Tnf, Skp1, Smurf1, Smad2, Rbl1, Smurf2, Tgfb1, Tgfb2, Tgfbr1, Thbs3, E2f4, Smad3, Myc, Dcn, Daxx, Ep300, Rock1, Rhoa, Ppp2ca, Ppp2cb, Lefty1, Lefty2, Inhba, Inhbb, Inhbc, Acvr2b, Fst, Inhbe, Smad7, Nodal, Smad4
